The C4H promoter analysis group
Large-Scale cis-Element Detection by Analysis of Correlated Expression and Sequence Conservation between Arabidopsis and Brassica oleracea. Georg Haberer, et al. Plant Physiol. 2006 Dec;142(4):1589-1602. PMC1676041, F5

The C4H promoter analysis group. shows a (simplified) version of the core phenylpropanoid biosynthesis pathway leading to the synthesis of lignin monomers and anthocyanin pigments (not shown). Enzymes present in one PAG are written next to their reactions: PAL, 4CL, C4H, CCoAOMT (caffeoyl-CoA-0-methyltransferase). shows the upstream region of C4H, known motifs are displayed in bold text with the motif name under the site. Asterisks denote detected sites by PhyloCon. Note that P- and L-boxes partially overlap, that both boxes display a high degeneracy (P-box consensus: YTYYMMCMAMCMMC; L-box consensus: YCYYACCWACC) and are thus particularly difficult to detect.
